Polypeptide chain elongation in Streptococcus equi subsp. zooepidemicus (strain MGCS10565)

Class: Protein biosynthesis

Member: Elongation factor P, gene efp (Sez_0352), UniProt B4U161
  Location: Cytoplasm
  Function: Involved in peptide bond synthesis. Stimulates efficient translation and peptide-bond synthesis on native or reconstituted 70S ribosomes in vitro. Probably functions indirectly by altering the affinity of the ribosome for aminoacyl-tRNA, thus increasing their reactivity as acceptors for peptidyl transferase.
  Evidence for the pathway: by sequence model
